Reaction: alpha, alpha'-trehalose 6-alpha-mycolate [side 1] + H(+) [side 2] + ADP [side 2] + phosphate [side 2] = alpha, alpha'-trehalose 6-alpha-mycolate [side 2] + ATP [side 2] + H2O [side 2]
Mass and charge balanced. Transport between compartments.
Compounds:
- alpha, alpha'-trehalose 6-alpha-mycolate (MNXM147327; metacycM:CPD1G-1344), C90H172O13, charge 0, SMILES CCCCCCCCCCCCCCCCCCCCCCCCCCC(C(=O)OC[C@H]1O[C@H](O[C@H]2O[C@H](CO)[C@@H](O)[C@H](O)[C@H]2O)[C@H](O)[C@@H](O)[C@@H]1O)[C@H](O)CCCCCCCCCCCCCCCC1CC1CCCCCCCCCCC1CC1CCCCCCCCCCCCCCCCCC
- H(+) (MNXM1; mnx:PROTON), H, charge 1, SMILES [H+]
- ADP (MNXM40333; chebi:456216), C10H12N5O10P2, charge -3, SMILES NC1=NC=NC2=C1N=CN2[C@@H]1O[C@H](COP(=O)([O-])OP(=O)([O-])[O-])[C@@H](O)[C@H]1O
- phosphate (MNXM9; chebi:43474), HO4P, charge -2, SMILES [H]OP(=O)([O-])[O-]
- ATP (MNXM3; chebi:30616), C10H12N5O13P3, charge -4, SMILES NC1=NC=NC2=C1N=CN2[C@@H]1O[C@H](COP(=O)([O-])OP(=O)([O-])OP(=O)([O-])[O-])[C@@H](O)[C@H]1O
- H2O (WATER; mnx:WATER), H2O, charge 0, SMILES [H]O[H]

The same reaction in each source database:
- MetaCyc: ATP [inside] + alpha, alpha'-trehalose 6-alpha-mycolate [inside] + H2O [inside] => ADP [inside] + alpha, alpha'-trehalose 6-alpha-mycolate [outside] + phosphate [inside] + H+ [inside]
- ModelSEED: H2O [inside] + ATP [inside] + CPD1G-1344 [inside] = ADP [inside] + Phosphate [inside] + H+ [inside] + CPD1G-1344 [outside]

Names: trehalose-mono-mycolate transport; RXN1G-137.cp
EC numbers: 3.6.3.-; 7.5.2
Source identifiers: MetaCyc RXN1G-137, ModelSEED rxn26558
MetaNetX MNXR123475
